LGALS7 (lectin, galactoside-binding, soluble, 7)
Signalling relations curated in SPIKE. Organism: Homo sapiens.

Upstream: ATM regulates (effect not stated) LGALS7 by phosphorylation
Interacts with: CA12 (IP) [PMID 16169070]; MAP3K3 (Y2H) [PMID 14743216, 17145710]; WIPI1 (IP) [PMID 20562859]